di-trans,poly-cis-Undecaprenyl diphosphate
KEGG compound C04574
Also called: Undecaprenyl diphosphate; Bactoprenyl diphosphate; ditrans,octacis-Undecaprenyl diphosphate

Properties:
Formula: C55H92O7P2
Exact mass: 926.6318
Mol weight: 927.26

Reactions:
Undecaprenyl-diphospho-N-acetylmuramoyl-(N-acetylglucosamine)-L-alanyl-D-glutamyl-meso-2,6-diaminopimeloyl-D-alanyl-D-alanine + [GlcNAc-(1->4)-Mur2Ac(oyl-L-Ala-g-D-Glu-A2pm-D-Ala-D-Ala)]n-diphosphoundecaprenol <=> di-trans,poly-cis-Undecaprenyl diphosphate + [GlcNAc-(1->4)-Mur2Ac(oyl-L-Ala-g-D-Glu-A2pm-D-Ala-D-Ala)]n-diphosphoundecaprenol (R04519, EC 2.4.99.28)
di-trans,poly-cis-Undecaprenyl diphosphate + H2O <=> di-trans,poly-cis-Undecaprenyl phosphate + Orthophosphate (R05627, EC 3.6.1.27)
G10555 + G10557(n) <=> di-trans,poly-cis-Undecaprenyl diphosphate + G10557(n+1) (R06177, EC 2.4.99.28)
Undecaprenyl-diphospho-N-acetylmuramoyl-(N-acetylglucosamine)-L-alanyl-gamma-D-glutamyl-L-lysyl-D-alanyl-D-alanine + [GlcNAc-(1->4)-Mur2Ac(oyl-L-Ala-g-D-Glu-L-Lys-D-Ala-D-Ala)]n-diphosphoundecaprenol <=> di-trans,poly-cis-Undecaprenyl diphosphate + [GlcNAc-(1->4)-Mur2Ac(oyl-L-Ala-g-D-Glu-L-Lys-D-Ala-D-Ala)]n-diphosphoundecaprenol (R06178, EC 2.4.99.28)
G10553 + G10554(n) <=> di-trans,poly-cis-Undecaprenyl diphosphate + G10554(n+1) (R06179, EC 2.4.99.28)
trans,trans-Farnesyl diphosphate + 8 Isopentenyl diphosphate <=> di-trans,poly-cis-Undecaprenyl diphosphate + 8 Diphosphate (R06447, EC 2.5.1.31)
di-trans,poly-cis-Decaprenyl diphosphate + Isopentenyl diphosphate <=> Diphosphate + di-trans,poly-cis-Undecaprenyl diphosphate (R07269, EC 2.5.1.-)
di-trans,poly-cis-Undecaprenyl diphosphate + KDO2-lipid A <=> di-trans,poly-cis-Undecaprenyl phosphate + KDO2-lipid A 1-diphosphate (R11186, EC 2.7.4.29)
n G13201 <=> (n-1) di-trans,poly-cis-Undecaprenyl diphosphate + G13202 (R12823, EC 2.4.1.-)
G13202 + alpha-Glc-DAG <=> G13203 + di-trans,poly-cis-Undecaprenyl diphosphate (R12905)

Pathways:
Peptidoglycan biosynthesis (map00550)
Teichoic acid biosynthesis (map00552)
Terpenoid backbone biosynthesis (map00900)
Biosynthesis of terpenoids and steroids (map01062)
Biosynthesis of secondary metabolites (map01110)

Classification:
Lipids > PR  Prenol lipids > PR03 Polyprenols > PR0303 Bactoprenol diphosphates
Phytochemical compounds > Terpenoids > Others > Polyterpenoids

Cross-references:
PubChem: 7175
ChEBI: 18197
LIPIDMAPS: LMPR03030008
NIKKAJI: J1.283.781J
